Text mining of the figure suggests these Homo sapiens genes: MTR, BHMT, CBS

Caption: Response of methionine metabolism in the liver. There are four main participants in this pathway, namely methionine, S-adenosylmethionine (SAM), S-adenosyl homocysteine (SAH), and homocysteine (Hcy). Methionine adenosyltransferase (MAT) converts methionine to SAM and then uses a methyl donor catalyzed methyl donor. Another product of these reactions is SAH, which is reduced by S-adenosine homocysteine protease (AHCY/SAHH) to adenosine and Hcy. Methionine metabolism involves the folate cycle, the transsulfuration pathway, and the salvage pathway. AHCY adenosylhomocysteinase, BHMT betaine homocysteine methyltransferase; GSH glutathione; Hcy homocysteine, SAM S-adenosylmethionine, SAH S-adenosyl homocysteine, Met methionine, MTs methyltransferase, CBS cystathionine-β-synthase, Cbl cobalamin, vitamin B12, MeCbl methylcobalamin, MTA 5′‐methylthioadenosine, dcSAM decarboxylated SAM, MTHFR methylenetetrahydrofolate reductase, SHMT serine hydroxymethyltransferase
Paper: Methionine metabolism in chronic liver diseases: an update on molecular mechanism and therapeutic implication. Zhanghao Li, et al. Signal Transduct Target Ther. 2020;5:280. PMC7714782, F1
Pathway figure: Response of methionine metabolism in the liver
